Summarizing figure for NA protective effect on lung tissues against the toxic effects of radiation
Nervonic acid alleviates radiation-induced early phase lung inflammation by targeting macrophages activation in mice. Chenlin Wang, et al. Front Immunol. 2024;15(NA). PMC11668677, F6

A summarizing figure for NA protective effect on lung tissues against the toxic effects of radiation. Inflammation is a key driver of radiation-induced tissue damage and an important biological event. In addition, macrophages showed a dynamic change with time after irradiation. NA can reduce the inflammatory response, inhibit the release of proinflammatory cytokines (Tgfb, Tnf, Arg1, Chil3,Nos2) reduce the phosphorylation level of the transcription factor IκBα representative of the NF-κB signaling pathway, regulate the changes of macrophages, and thus protect against radiation-induced lung injury. Tgfb, transforming growth factor-b; Tnf, tumor necrosis factor; Arg1, arginase 1; Chil3, chitinase-like 3; Nos2, nitric oxide synthase 2

Possible Homo sapiens genes, matched automatically to the figure's text: ARG1, TNF, TGFB1, NOS2, MICE
